Pathway figure: Control of ovarian follicle development by TGFB family signaling
Paper: Control of ovarian follicle development by TGFβ family signaling. Bethany K. Patton, et al. Curr Opin Endocr Metab Res. ;18:102-110. PMC8535782, F1
Possible Homo sapiens genes, matched automatically to the figure's text: H19, BMP2, BMP4, GDF9, BMP15, KIT, GREM1, GREM2
Possible Mus musculus genes, matched automatically to the figure's text: H19, Bmp2, Bmp4, Gdf9, Bmp15, Kitl, Kit, Grem1, Grem2

Caption: Summary of oocyte-granulosa cell and granulosa-granulosa signaling interactions. BMP15 and GDF9 are expressed from the oocyte and bind to receptors on granulosa cells, while kit ligand (KL) is regulated in the granulosa cells and binds to the kit receptor on the oocyte to stimulating oocyte growth and survival, at least in part through the PI3K pathway. BMP2, BMP4, and AMH signal in a paracrine/autocrine manner from granulosa cells to neighboring granulosa cells. The Gremlins are secreted from granulosa cells and directly bind BMP2, BMP4, and AMH to modulate their activity and potentially set up morphogen gradients within the somatic cells of the follicle. Pathways that regulate Amh expression are not fully know, but include the H19/let-7 system.
